Cyclic AMP
Gallus gallus, Comparative Toxicogenomics Database, MeSH D000242

Interactions in context:
- aminopotentidine inhibits the reaction [[Histamine binds to and results in increased activity of HRH2 protein] which results in increased abundance of Cyclic AMP] (PMID 12065605)
- [Histamine binds to and results in increased activity of HRH2 protein] which results in increased abundance of Cyclic AMP (PMID 12065605)
- Ranitidine inhibits the reaction [[Histamine binds to and results in increased activity of HRH2 protein] which results in increased abundance of Cyclic AMP] (PMID 12065605)
- tiotidine inhibits the reaction [[Histamine binds to and results in increased activity of HRH2 protein] which results in increased abundance of Cyclic AMP] (PMID 12065605)
- zolantidine inhibits the reaction [[Histamine binds to and results in increased activity of HRH2 protein] which results in increased abundance of Cyclic AMP] (PMID 12065605)
- NGF protein results in increased abundance of Cyclic AMP (PMID 6315882)
